CMP-3-deoxy-D-manno-octulosonate biosynthesis in Nitratidesulfovibrio vulgaris (strain DP4) (Desulfovibrio vulgaris)

Class: Nucleotide-sugar biosynthesis

Sub-pathway: CMP-3-deoxy-D-manno-octulosonate from 3-deoxy-D-manno-octulosonate and CTP
Step 1 of 1: 3-deoxy-manno-octulosonate cytidylyltransferase, gene kdsB (Dvul_0267), UniProt A1VA25, EC 2.7.7.38
  3-deoxy-alpha-D-manno-oct-2-ulosonate + CTP = CMP-3-deoxy-beta-D-manno-octulosonate + diphosphate [RHEA:23448]
  Location: Cytoplasm
  Evidence for the pathway: by sequence model
